Regulated entity: LLGL1
Type: protein
Organism: Homo sapiens
Identifier: Q15334
Protein name: Lethal(2) giant larvae protein homolog 1

Curated causal relations that act on it:
1. PRKCI (Protein kinase C iota type) up-regulates the activity of LLGL1 by phosphorylation at Ser659 (RVKSLKKsLRQSFRR).
  Evidence (PMID 12725730; Canis lupus familiaris): This finding indicates that both mLgl-2 and mLgl-1 are phosphorylated in vivo in an aPKC lambda activity-dependent manner.